Organism: Aplysia kurodai
Specific function: D-galactose specific lectin. Binds in decreasing order of affinity: melibiose, N-acetyllactosamine, D-galacturonic acid, D-galactose, methyl-alpha-D-galactoside, D-galactose, methyl-alpha-D-galactopyranoside, methyl-beta-D-galactopyranoside and lactose. Binds also the glycoproteins globotriose, asialofetuin and mucin. Possesses glycan-dependent cytotoxic activity against Burkitt's lymphoma Raji cells and erythroleukemia K562 cells. Has calcium-independent hemagglutinating activity towards human erythrocytes.

Gene Ontology:
Molecular function: carbohydrate binding

References:
PMID 21953532

Protein: Galactose-binding lectin-2 (UniProt B3EWI0, HMDBP13008); also called AKL-2